EC 2.7.11.1: non-specific serine/threonine protein kinase (BRENDA) (part 10 of 28)
Purification in Homo sapiens: recombinant Leu-Glu-His6-tagged GSK3beta from Escherichia coli [Aoki 2004]; recombinant GST-fusion TSSK5 from HEK-293 cells by glutathione affinity chromatography [Chen 2005]; recombinant wild-type and mutant GST-fusion NDR1 from Escherichia coli strain BL21(DE3) by glutathione affinity chromatography [Tamaskovic 2003]; recombinant CK2 from insect Sf9 cells to homogeneity [Roosbeek 2004]; optimal bacterial expression and affinity purification of the full autoinhibitory domain (AID) of S6K1 is achieved by fusing GST to the N-terminus, growing the BL21 (DE3) strain of Escherichia coli in PG minimal medium, adding the irreversible protease inhibitors TPCK and TLCK to the lysis buffer, using the highly selective PreScission Protease to remove the GST affinity tag, and using the Superdex 75 size-exclusion column to resolve cleaved full length AID from smaller proteolyzed fragments [Ragan 2008]; an N-terminal His6 affinity tagged catalytic kinase domain construct of the alphaII isoform of S6K1 lacking the autoinhibitory domain (AID) (His6-S6K1alphaII(DELTA AID)-T389E), is expressed in Escherichia coli and purified by His6 affinity co-purification and by MonoQ anion exchange chromatography at pH 7.3 [Keshwani 2008]; FLAG immunoaffinity column chromatography [Anand 2009]; mutant enzymes are purified by anti-Flag M2 agarose column chromatography and Superdex S-200 gel filtration [Aliagas-Martin 2009]; recombinant N-terminally FLAG-tagged wild-type and mutant enzymes from HEK-293 cells by immunoaffinity precipitation [Maloverjan 2010]; recombinant wild-type and mutant GST-tagged LBK1s from HEK-293T cells by immunoprecipitation [Calamaras 2012]; recombinant His6-tagged wild-type full-length PI3Kgamma isozyme from Spodoptera frugiperda Sf9 cells by nickel affinity chromatography [Watson 2016]; recombinant GB1-tagged FATC domain, hDNAPKfatc, from Escherichia coli strain BL21(DE3) by immunoaffinity chromatography, tag cleavage [Sommer 2013]; recombinant isolated GB1-fusion ATM FATC domain from Escherichia coli strain BL21(DE3) by immunoaffinity chromatography, tag cleavage [Sommer 2013]; recombinant N-terminally His6-tagged p110 and nontagged p85 subunits from Spodoptera frugiperda Sf21 cells by nickel affinity chromatography [Somoza 2015]
Application in Homo sapiens: drug development (protein kinases are major targets for drug development and design in the pharmaceutical industry) [Biondi 2003]; drug development (CK2 is a target for drug development and design of selective inhibitors) [Pagano 2006]; pharmacology (CK2 is a potential therapeutic target and a target for inhibitor design, e.g. in anti-cancer therapy) [Duncan 2008]; medicine (the results show the spectrum of mutations of the STK11 gene by identifying a novel de novo mutation in a Peutz-Jeghers syndrome patient and further support the hypothesis that STK11 mutations are disease-causing mutations for Peutz-Jeghers syndrome with or without a positive family history) [Yoo 2008]; medicine (GSK3 is an important therapeutic target for gliomas) [Kotliarova 2008]; drug development (the kinase activity of protein kinase Balpha has received considerable attention as a drug target, since protein kinase Balpha is constituently active in cancerous cells and requires strict regulation, inhibition of phosphatidylinositol 3,4,5-trisphosphate binding to the PH domain by small molecules has also become a priority target for anticancer treatment) [Mills 2008]; medicine (a phase II trial of enzastaurin is conducted to determine the 6-month progression-free survival rate in advanced non-small-cell lung cancer using Enzaustaurin: 13% of the patients have a progression-free survival for more than 6 months) [Oh 2008]; molecular biology (STK38 interacts with the MAPKKKs MEKK1 and MEKK2 (MEKK1/2). STK38 inhibits MEKK1/2 activation without preventing MEKK1/2 binding to its substrate, SEK1. STK38 suppresses the autophosphorylation of MEKK2 without interfering with MEKK2 dimer formation, and converts MEKK2 from its phosphorylated to its nonphosphorylated form. The negative regulation of MEKK1/2 is not due to its phosphorylation by STK38. STK38 negatively regulates the activation of MEKK1/2 by direct interaction with the catalytic domain of MEKK1/2, suggesting a novel mechanism of MEKK1/2 regulation) [Enomoto 2008]; medicine (the CK1 family of serine/threonine kinases appears to be a viable therapeutic target for the treatment of a number of human malignancies like jet-lag and cancer, overview) [Cheong 2011]; medicine (Pim-2 is a target for mutiple myeloma treatment) [Asano 2011]; medicine (serine threonine tyrosine kinase 1 is a potential prognostic marker in colorectal cancer) [Hu 2015]; medicine (enzyme expression is inversely correlated with patient prognosis in mesenchymal, but not proneural high-grade gliomas) [Kim 2016]
Application in Homo sapiens: medicine (regulating CK2 activity may be useful to provide a safe and efficient way of activating brown adipose tissue in humans so that the beneficial effects of having ample amounts of brown fat can be made available to all that suffer from obesity and obesity-linked maladies such as type 2 diabetes) [Enerbaeck 2015b]
Names used in Homo sapiens: 3-phosphoinositide dependent protein kinase-1 [Boeckmann 2003]; p53-related protein kinase [Deloukas 2001]; serine/threonine-protein kinase PAK 7 [Deloukas 2001]; LIM domain kinase 1 [Edwards 1999, Frangiskakis 1996, Mizuno 1994, Osborne 1996]; LIMK [Mizuno 1994]; casein kinase I, epsilon isoform [Dunham 1999]; serine/threonine-protein kinase Chk2 [Dunham 1999, Brown 1999, Blasina 1999, Bell 1999, Matsuoka 1998]; protein kinase Sgk [Gamper 2002]; serine/threonine-protein kinase Sgk [Gamper 2002, Brunet 2001, Lang 2000, Kobayashi 1999a, Kobayashi 1999b, Waldegger 1998, Waldegger 1997]; Akt protein kinase [Conus 2002]; RAC-alpha serine/threonine kinase [Conus 2002, Matsubara 2001, Delcommenne 1998, Alessi 1996, Coffer 1992, Jones 1991a, Coffer 1991]; RAC-gamma serine/threonine protein kinase [Wiemann 2001, Brodbeck 2001, Nakatani 1999, Masure 1999, Brodbeck 1999]; AKT1 [Matsubara 2001, Coito 2004, Cozzone 2008, Gocher 2017]; protein kinase B alpha [Alessi 1996]; RAC/Akt kinase [Alessi 1996]; Akt3 [Nakatani 1999, Cozzone 2008]; Akt-3 [Masure 1999]; protein kinase Bgamma [Brodbeck 1999]; ribosomal protein S6 kinase [Grove 1991]; AKT2 [Cheng 1992, Cozzone 2008]; RAC-beta serine/threonine protein kinase [Cheng 1992, Jones 1991b]; rac-PK [Jones 1991b]; ribosomal protein S6 kinase alpha 3 [Abidi 1999, Jacquot 1998, Trivier 1996, Bjorbaek 1995, Moller 1994]; ribosomal S6 kinase (Rsk-2) [Abidi 1999]; insulin-stimulated protein kinase [Bjorbaek 1995]; ISPK-1 [Bjorbaek 1995]; ribosomal protein S6 kinase alpha 1 [Moller 1994]; ribosomal protein S6 kinase alpha 2 [Moller 1994, Zhao 1995]; protein kinase PKX1 [Klink 1995]; DM kinase [Mahadevan 1993]; myotonin-protein kinase [Mahadevan 1993, Jansen 1992, Gennarelli 1995, Sasagawa 1994, Shaw 1993, Fu 1993, Fu 1992, Brook 1992]; MT-PK [Gennarelli 1995]; pp90rsk Ser/Thr kinase [Zhao 1995]; RSK3 [Zhao 1995]; p54 S6 kinase 2 [Lee-Fruman 1999]; ribosomal protein S6 kinase beta 2 [Lee-Fruman 1999, Saitoh 1998, Gout 1998]; S6K2 [Lee-Fruman 1999]; p70 S6 kinase [Gout 1998]; ribosomal protein S6 kinase alpha 6 [Yntema 1999]; PSKH1 [Brede 2000]; serine/threonine-protein kinase H1 [Brede 2000, Hanks 1987]; serine/threonine-protein kinase Chk1 [Semba 2000, Sanchez 1997, Flaggs 1997]; Chk1 [Sanchez 1997, Flaggs 1997, Bain 2003]; peripheral plasma membrane protein CASK [Stevenson 2000, Daniels 1998, Cohen 1998]; DCAMKL1 [Sossey-Alaoui 1999]; serine/threonine-protein kinase DCAMKL1 [Sossey-Alaoui 1999, Matsumoto 1999, Omori 1998, Nagase 1997]

References:
[Boeckmann 2003] Boeckmann, B.; Bairoch, A.; Apweiler, R.; Blatter, M.C.; Estreicher, A.; Gasteiger, E.; Martin M.J.; Michoud, K.; O'Donovan, C.; Phan, I.; Pilbout, S.; Schneider, M. The SWISS-PROT protein knowledgebase and its supplement TrEMBL (2003), Nucleic Acids Res., 31, 365-370.
[Deloukas 2001] Deloukas, P.; Matthews, L.H.; Ashurst, J.; Burton, J.; Gilbert, J.G.; et al. The DNA sequence and comparative analysis of human chromosome 20 (2001), Nature, 414, 865-871.
[Edwards 1999] Edwards, D.C.; Gill, G.N. Structural features of LIM kinase that control effects on the actin cytoskeleton (1999), J. Biol. Chem., 274, 11352-11361.
[Frangiskakis 1996] Frangiskakis, J.M.; Ewart, A.K.; Morris, C.A.; Mervis, C.B.; Bertrand, J.; Robinson, B.F.; Klein, B.P.; Ensing, G.J.; Everett, L.A.; Green, E.D.; Proschel, C.; Gutowski, N.J.; Noble, M.; Atkinson, D.L.; Odelberg, S.J.; Keating, M.T. LIM-kinase1 hemizygosity implicated in impaired visuospatial constructive cognition (1996), Cell, 86, 59-69.
[Mizuno 1994] Mizuno, K.; Okano, I.; Ohashi, K.; Nunoue, K.; Kuma, K.; Miyata, T.; Nakamura, T. Identification of a human cDNA encoding a novel protein kinase with two repeats of the LIM/double zinc finger motif (1994), Oncogene, 9, 1605-1612.
[Osborne 1996] Osborne, L.R.; Martindale, D.; Scherer, S.W.; Shi, X.M.; Huizenga, J.; Heng, H.H.; Costa, T.; Pober, B.; Lew, L.; Brinkman, J.; Rommens, J.; Koop, B.; Tsui, L.C. Identification of genes from a 500-kb region at 7q11.23 that is commonly deleted in Williams syndrome patients (1996), Genomics, 36, 328-336.
[Dunham 1999] Dunham, I.; Shimizu, N.; Roe, B.A.; Chissoe, S.; Hunt, A.R.; Collins, J.E.; Bruskiewich, R.; Beare, D.M.; Clamp, M.; Smink, L.J.; Ainscough, R.; Almeida, J.P.; Babbage, A.; Bagguley, C.; Bailey, J.; Barlow, K.; Bates, K.N.; Beasley, O.; Bird, C.P.; Blakey, S.; Bridgeman, A.M.; Buck, D.; Burgess, J.; Burrill, W.D.; O'Brien, K.P.; et al. The DNA sequence of human chromosome 22 (1999), Nature, 402, 489-495.
[Gamper 2002] Gamper, N.; Fillon, S.; Feng, Y.; Friedrich, B.; Lang, P.A.; Henke, G.; Huber, S.M.; Kobayashi, T.; Cohen, P.; Lang, F. K(+) channel activation by all three isoforms of serum- and glucocorticoid-dependent protein kinase SGK (2002), Pflugers Arch., 445, 60-66.
[Conus 2002] Conus, N.M.; Hannan, K.M.; Cristiano, B.E.; Hemmings, B.A.; Pearson, R.B. Direct identification of tyrosine 474 as a regulatory phosphorylation site for the Akt protein kinase (2002), J. Biol. Chem., 277, 38021-38028.
[Wiemann 2001] Wiemann, S.; Weil, B.; Wellenreuther, R.; et al Toward a catalog of human genes and proteins: sequencing and analysis of 500 novel complete protein coding human cDNAs (2001), Genome Res., 11, 422-435.
[Matsubara 2001] Matsubara, A.; Wasson, J.C.; Donelan, S.S.; Welling, C.M.; Glaser, B.; Permutt, M.A. Isolation and characterization of the human AKT1 gene, identification of 13 single nucleotide polymorphisms (SNPs), and their lack of association with Type II diabetes (2001), Diabetologia, 44, 910-913.
[Brunet 2001] Brunet, A.; Park, J.; Tran, H.; Hu, L.S.; Hemmings, B.A.; Greenberg, M.E. Protein kinase SGK mediates survival signals by phosphorylating the forkhead transcription factor FKHRL1 (FOXO3a) (2001), Mol. Cell. Biol., 21, 952-965.
[Lang 2000] Lang, F.; Klingel, K.; Wagner, C.A.; et al Deranged transcriptional regulation of cell-volume-sensitive kinase hSGK in diabetic nephropathy (2000), Proc. Natl. Acad. Sci. USA, 97, 8157-8162.
[Kobayashi 1999a] Kobayashi, T.; Cohen, P. Activation of serum- and glucocorticoid-regulated protein kinase by agonists that activate phosphatidylinositide 3-kinase is mediated by 3-phosphoinositide-dependent protein kinase-1 (PDK1) and PDK2 (1999), Biochem. J., 339, 319-328.
[Kobayashi 1999b] Kobayashi, T.; Deak, M.; Morrice, N.; Cohen, P. Characterization of the structure and regulation of two novel isoforms of serum- and glucocorticoid-induced protein kinase (1999), Biochem. J., 344, 189-197.
[Waldegger 1998] Waldegger, S.; Erdel, M.; Nagl, U.O.; Barth, P.; Raber, G.; Steuer, S.; Utermann, G.; Paulmichl, M.; Lang, F. Genomic organization and chromosomal localization of the human SGK protein kinase gene (1998), Genomics, 51, 299-302.
[Waldegger 1997] Waldegger, S.; Barth, P.; Raber, G.; Lang, F. Cloning and characterization of a putative human serine/threonine protein kinase transcriptionally modified during anisotonic and isotonic alterations of cell volume (1997), Proc. Natl. Acad. Sci. USA, 94, 4440-4445.
[Delcommenne 1998] Delcommenne, M.; Tan, C.; Gray, V.; Rue, L.; Woodgett, J.; Dedhar, S. Phosphoinositide-3-OH kinase-dependent regulation of glycogen synthase kinase 3 and protein kinase B/AKT by the integrin-linked kinase (1998), Proc. Natl. Acad. Sci. USA, 95, 11211-11216.
[Alessi 1996] Alessi, D.R.; Andjelkovic, M.; Caudwell, B.; Cron, P.; Morrice, N.; Cohen, P.; Hemmings, B.A. Mechanism of activation of protein kinase B by insulin and IGF-1 (1996), EMBO J., 15, 6541-6551.
[Coffer 1992] Coffer, P.J.; Woodgett, J.R. Molecular cloning and characterisation of a novel putative protein-serine kinase related to the cAMP-dependent and protein kinase C families (1992), Eur. J. Biochem., 205, 1217.
[Jones 1991a] Jones, P.F.; Jakubowicz, T.; Pitossi, F.J.; Maurer, F.; Hemmings, B.A. Molecular cloning and identification of a serine/threonine protein kinase of the second-messenger subfamily (1991), Proc. Natl. Acad. Sci. USA, 88, 4171-4175.
[Coffer 1991] Coffer, P.J.; Woodgett, J.R. Molecular cloning and characterisation of a novel putative protein-serine kinase related to the cAMP-dependent and protein kinase C families (1991), Eur. J. Biochem., 201, 475-481.
[Brodbeck 2001] Brodbeck, D.; Hill, M.M.; Hemmings, B.A. Two splice variants of protein kinase B gamma have different regulatory capacity depending on the presence or absence of the regulatory phosphorylation site serine 472 in the carboxyl-terminal hydrophobic domain (2001), J. Biol. Chem., 276, 29550-29558.
[Nakatani 1999] Nakatani, K.; Sakaue, H.; Thompson, D.A.; Weigel, R.J.; Roth, R.A. Identification of a human Akt3 (protein kinase B gamma) which contains the regulatory serine phosphorylation site (1999), Biochem. Biophys. Res. Commun., 257, 906-910.
[Masure 1999] Masure, S.; Haefner, B.; Wesselink, J.J.; Hoefnagel, E.; Mortier, E.; Verhasselt, P.; Tuytelaars, A.; Gordon, R.; Richardson, A. Molecular cloning, expression and characterization of the human serine/threonine kinase Akt-3 (1999), Eur. J. Biochem., 265, 353-360.
[Brodbeck 1999] Brodbeck, D.; Cron, P.; Hemmings, B.A. A human protein kinase Bgamma with regulatory phosphorylation sites in the activation loop and in the C-terminal hydrophobic domain (1999), J. Biol. Chem., 274, 9133-9136.
[Grove 1991] Grove, J.R.; Banerjee, P.; Balasubramanyam, A.; Coffer, P.J.; Price, D.J.; Avruch, J.; Woodgett, J.R. Cloning and expression of two human p70 S6 kinase polypeptides differing only at their amino termini (1991), Mol. Cell. Biol., 11, 5541-5550.
[Cheng 1992] Cheng, J.Q.; Godwin, A.K.; Bellacosa, A.; Taguchi, T.; Franke, T.F.; Hamilton, T.C.; Tsichlis, P.N.; Testa, J.R. AKT2, a putative oncogene encoding a member of a subfamily of protein-serine/threonine kinases, is amplified in human ovarian carcinomas (1992), Proc. Natl. Acad. Sci. USA, 89, 9267-9271.
[Jones 1991b] Jones, P.F.; Jakubowicz, T.; Hemmings, B.A. Molecular cloning of a second form of rac protein kinase (1991), Cell Regul., 2, 1001-1009.
[Abidi 1999] Abidi, F.; Jacquot, S.; Lassiter, C.; Trivier, E.; Hanauer, A.; Schwartz, C.E. Novel mutations in Rsk-2, the gene for Coffin-Lowry syndrome (CLS) (1999), Eur. J. Hum. Genet., 7, 20-26.
[Jacquot 1998] Jacquot, S.; Merienne, K.; De Cesare, D.; Pannetier, S.; Mandel, J.L.; Sassone-Corsi, P.; Hanauer, A. Mutation analysis of the RSK2 gene in Coffin-Lowry patients: extensive allelic heterogeneity and a high rate of de novo mutations (1998), Am. J. Hum. Genet., 63, 1631-1640.
[Trivier 1996] Trivier, E.; De Cesare, D.; Jacquot, S.; Pannetier, S.; Zackai, E.; Young, I.; Mandel, J.L.; Sassone-Corsi, P.; Hanauer, A. Mutations in the kinase Rsk-2 associated with Coffin-Lowry syndrome (1996), Nature, 384, 567-570.
[Bjorbaek 1995] Bjorbaek, C.; Vik, T.A.; Echwald, S.M.; et al. Cloning of a human insulin-stimulated protein kinase (ISPK-1) gene and analysis of coding regions and mRNA levels of the ISPK-1 and the protein phosphatase-1 genes in muscle from NIDDM patients (1995), Diabetes, 44, 90-97.
[Moller 1994] Moller, D.E.; Xia, C.H.; Tang, W.; Zhu, A.X.; Jakubowski, M. Human rsk isoforms: cloning and characterization of tissue-specific expression (1994), Am. J. Physiol., 266, C351-359.
[Klink 1995] Klink, A.; Schiebel, K.; Winkelmann, M.; et al. The human protein kinase gene PKX1 on Xp22.3 displays Xp/Yp homology and is a site of chromosomal instability (1995), Hum. Mol. Genet., 4, 869-878.
[Mahadevan 1993] Mahadevan, M.S.; Amemiya, C.; Jansen, G.; Sabourin, L.; Baird, S.; Neville, C.E.; Wormskamp, N.; Segers, B.; Batzer, M.; Lamerdin, J.; et al. Structure and genomic sequence of the myotonic dystrophy (DM kinase) gene (1993), Hum. Mol. Genet., 2, 299-304.
[Jansen 1992] Jansen, G.; Mahadevan, M.; Amemiya, C.; Wormskamp, N.; Segers, B.; Hendriks, W.; O'Hoy, K.; Baird, S.; Sabourin, L.; Lennon, G.; et al. Characterization of the myotonic dystrophy region predicts multiple protein isoform-encoding mRNAs (1992), Nat. Genet., 1, 261-266.
[Gennarelli 1995] Gennarelli, M.; Lucarelli, M.; Zelano, G.; Pizzuti, A.; Novelli, G.; Dallapiccola, B. Different expression of the myotonin protein kinase gene in discrete areas of human brain (1995), Biochem. Biophys. Res. Commun., 216, 489-494.
[Sasagawa 1994] Sasagawa, N.; Sorimachi, H.; Maruyama, K.; Arahata, K.; Ishiura, S.; Suzuki, K. Expression of a novel human myotonin protein kinase (MtPK) cDNA clone which encodes a protein with a thymopoietin-like domain in COS cells (1994), FEBS Lett., 351, 22-26.
[Shaw 1993] Shaw, D.J.; McCurrach, M.; Rundle, S.A.; Harley, H.G.; Crow, S.R.; Sohn, R.; Thirion, J.P.; Hamshere, M.G.; Buckler, A.J.; Harper, P.S.; et al. Genomic organization and transcriptional units at the myotonic dystrophy locus (1993), Genomics, 18, 673-679.
[Fu 1993] Fu, Y.H.; Friedman, D.L.; Richards, S.; Pearlman, J.A.; Gibbs, R.A.; Pizzuti, A.; Ashizawa, T.; Perryman, M.B.; Scarlato, G.; Fenwick, R.G., Jr.; et al. Decreased expression of myotonin-protein kinase messenger RNA and protein in adult form of myotonic dystrophy (1993), Science, 260, 235-238.
[Fu 1992] Fu, Y.H.; Pizzuti, A.; Fenwick, R.G., Jr.; King, J.; Rajnarayan, S.; Dunne, P.W.; Dubel, J.; Nasser, G.A.; Ashizawa, T.; de Jong, P.; et al. An unstable triplet repeat in a gene related to myotonic muscular dystrophy (1992), Science, 255, 1256-1258.
[Brook 1992] Brook, J.D.; McCurrach, M.E.; Harley, H.G.; Buckler, A.J.; Church, D.; Aburatani, H.; Hunter, K.; Stanton, V.P.; Thirion, J.P.; Hudson, T.; et al. Molecular basis of myotonic dystrophy: expansion of a trinucleotide (CTG) repeat at the 3' end of a transcript encoding a protein kinase family member (1992), Cell, 68, 799-808.
[Zhao 1995] Zhao, Y.; Bjorbaek, C.; Weremowicz, S.; Morton, C.C.; Moller, D.E. RSK3 encodes a novel pp90rsk isoform with a unique N-terminal sequence: growth factor-stimulated kinase function and nuclear translocation (1995), Mol. Cell. Biol., 15, 4353-4363.
[Lee-Fruman 1999] Lee-Fruman, K.K.; Kuo, C.J.; Lippincott, J.; Terada, N.; Blenis, J. Characterization of S6K2, a novel kinase homologous to S6K1 (1999), Oncogene, 18, 5108-5114.
[Saitoh 1998] Saitoh, M.; ten Dijke, P.; Miyazono, K.; Ichijo, H. Cloning and characterization of p70(S6K beta) defines a novel family of p70 S6 kinases (1998), Biochem. Biophys. Res. Commun., 253, 470-476.
[Gout 1998] Gout, I.; Minami, T.; Hara, K.; Tsujishita, Y.; Filonenko, V.; Waterfield, M.D.; Yonezawa, K. Molecular cloning and characterization of a novel p70 S6 kinase, p70 S6 kinase beta containing a proline-rich region (1998), J. Biol. Chem., 273, 30061-30064.
[Yntema 1999] Yntema, H.G.; van den Helm, B.; Kissing, J.; et al. A novel ribosomal S6-kinase (RSK4; RPS6KA6) is commonly deleted in patients with complex X-linked mental retardation (1999), Genomics, 62, 332-343.
[Brede 2000] Brede, G.; Solheim, J.; Troen, G.; Prydz, H. Characterization of PSKH1, a novel human protein serine kinase with centrosomal, golgi, and nuclear localization (2000), Genomics, 70, 82-92.
[Hanks 1987] Hanks, S.K. Homology probing: identification of cDNA clones encoding members of the protein-serine kinase family (1987), Proc. Natl. Acad. Sci. USA, 84, 388-392.
[Semba 2000] Semba, S.; Ouyang, H.; Han, S.Y.; Kato, Y.; Horii, A. Analysis of the candidate target genes for mutation in microsatellite instability-positive cancers of the colorectum, stomach, and endometrium (2000), Int. J. Oncol., 16, 731-737.
[Sanchez 1997] Sanchez, Y.; Wong, C.; Thoma, R.S.; Richman, R.; Wu, Z.; Piwnica-Worms, H.; Elledge, S.J. Conservation of the Chk1 checkpoint pathway in mammals: linkage of DNA damage to Cdk regulation through Cdc25 (1997), Science, 277, 1497-1501.
[Flaggs 1997] Flaggs, G.; Plug, A.W.; Dunks, K.M.; Mundt, K.E.; Ford, J.C.; Quiggle, M.R.; Taylor, E.M.; Westphal, C.H.; Ashley, T.; Hoekstra, M.F.; Carr, A.M. Atm-dependent interactions of a mammalian chk1 homolog with meiotic chromosomes (1997), Curr. Biol., 7, 977-986.
[Stevenson 2000] Stevenson, D.; Laverty, H.G.; Wenwieser, S.; Douglas, M.; Wilson, J.B. Mapping and expression analysis of the human CASK gene (2000), Mamm. Genome, 11, 934-937.
[Daniels 1998] Daniels, D.L.; Cohen, A.R.; Anderson, J.M.; Brunger, A.T. Crystal structure of the hCASK PDZ domain reveals the structural basis of class II PDZ domain target recognition (1998), Nat. Struct. Biol., 5, 317-325.
[Cohen 1998] Cohen, A.R.; Woods, D.F.; Marfatia, S.M.; Walther, Z.; Chishti, A.H.; Anderson, J.M.; Wood, D.F. Human CASK/LIN-2 binds syndecan-2 and protein 4.1 and localizes to the basolateral membrane of epithelial cells (1998), J. Cell Biol., 142, 129-138.
[Sossey-Alaoui 1999] Sossey-Alaoui, K.; Srivastava, A.K. DCAMKL1, a brain-specific transmembrane protein on 13q12.3 that is similar to doublecortin (DCX) (1999), Genomics, 56, 121-126.
[Matsumoto 1999] Matsumoto, N.; Pilz, D.T.; Ledbetter, D.H. Genomic structure, chromosomal mapping, and expression pattern of human DCAMKL1 (KIAA0369), a homologue of DCX (XLIS) (1999), Genomics, 56, 179-183.
[Omori 1998] Omori, Y.; Suzuki, M.; Ozaki, K.; Harada, Y.; Nakamura, Y.; Takahashi, E.; Fujiwara, T. Expression and chromosomal localization of KIAA0369, a putative kinase structurally related to Doublecortin (1998), J. Hum. Genet., 43, 169-177.
[Nagase 1997] Nagase, T.; Ishikawa, K.; Nakajima, D.; Ohira, M.; Seki, N.; Miyajima, N.; Tanaka, A.; Kotani, H.; Nomura, N.; Ohara, O. Prediction of the coding sequences of unidentified human genes. VII. The complete sequences of 100 new cDNA clones from brain which can code for large proteins in vitro (1997), DNA Res., 4, 141-150.
[Brown 1999] Brown, A.L.; Lee, C.H.; Schwarz, J.K.; Mitiku, N.; Piwnica-Worms, H.; Chung, J.H. A human Cds1-related kinase that functions downstream of ATM protein in the cellular response to DNA damage (1999), Proc. Natl. Acad. Sci. USA, 96, 3745-3750.
[Blasina 1999] Blasina, A.; de Weyer, I.V.; Laus, M.C.; Luyten, W.H.; Parker, A.E.; McGowan, C.H. A human homologue of the checkpoint kinase Cds1 directly inhibits Cdc25 phosphatase (1999), Curr. Biol., 9, 1-10.
[Bell 1999] Bell, D.W.; Varley, J.M.; Szydlo, T.E.; Kang, D.H.; Wahrer, D.C.; Shannon, K.E.; Lubratovich, M.; Verselis, S.J.; Isselbacher, K.J.; Fraumeni, J.F.; Birch, J.M.; Li, F.P.; Garber, J.E.; Haber, D.A. Heterozygous germ line hCHK2 mutations in Li-Fraumeni syndrome (1999), Science, 286, 2528-2531.
[Matsuoka 1998] Matsuoka, S.; Huang, M.; Elledge, S.J. Linkage of ATM to cell cycle regulation by the Chk2 protein kinase (1998), Science, 282, 1893-1897.
[Aoki 2004] Aoki, M.; Yokota, T.; Sugiura, I.; Sasaki, C.; Hasegawa, T.; Okumura, C.; Ishiguro, K.; Kohno, T.; Sugio, S.; Matsuzaki, T. Structural insight into nucleotide recognition in tau-protein kinase I/glycogen synthase kinase 3 beta (2004), Acta Crystallogr. Sect. D, 60, 439-446.
[Chen 2005] Chen, X.; Lin, G.; Wei, Y.; Hexige, S.; Niu, Y.; Liu, L.; Yang, C.; Yu, L. TSSK5, a novel member of the testis-specific serine/threonine kinase family, phosphorylates CREB at Ser-133, and stimulates the CRE/CREB responsive pathway (2005), Biochem. Biophys. Res. Commun., 333, 742-749.
[Bain 2003] Bain, J.; McLauchlan, H.; Elliott, M.; Cohen, P. The specificities of protein kinase inhibitors: an update (2003), Biochem. J., 371, 199-204.
[Biondi 2003] Biondi, R.M.; Nebreda, A.R. Signalling specificity of Ser/Thr protein kinases through docking-site-mediated interactions (2003), Biochem. J., 372, 1-13.
[Tamaskovic 2003] Tamaskovic, R.; Bichsel, S.J.; Rogniaux, H.; Stegert, M.R.; Hemmings, B.A. Mechanism of Ca2+-mediated regulation of NDR protein kinase through autophosphorylation and phosphorylation by an upstream kinase (2003), J. Biol. Chem., 278, 6710-6718.
[Roosbeek 2004] Roosbeek, S.; Peelman, F.; Verhee, A.; Labeur, C.; Caster, H.; Lensink, M.F.; Cirulli, C.; Grooten, J.; Cochet, C.; Vandekerckhove, J.; Amoresano, A.; Chimini, G.; Tavernier, J.; Rosseneu, M. Phosphorylation by protein kinase CK2 modulates the activity of the ATP binding cassette A1 transporter (2004), J. Biol. Chem., 279, 37779-37788.
[Coito 2004] Coito, C.; Diamond, D.L.; Neddermann, P.; Korth, M.J.; Katze, M.G. High-throughput screening of the yeast kinome: identification of human serine/threonine protein kinases that phosphorylate the hepatitis C virus NS5A protein (2004), J. Virol., 78, 3502-3513.
[Pagano 2006] Pagano, M.A.; Cesaro, L.; Meggio, F.; Pinna, L.A. Protein kinase CK2: a newcomer in the druggable kinome (2006), Biochem. Soc. Trans., 34, 1303-1306.
[Duncan 2008] Duncan, J.S.; Litchfield, D.W. Too much of a good thing: The role of protein kinase CK2 in tumorigenesis and prospects for therapeutic inhibition of CK2 (2008), Biochim. Biophys. Acta, 1784, 33-47.
[Yoo 2008] Yoo, J.H.; Yoo, J.H.; Choi, Y.J.; Kang, J.G.; Sun, Y.K.; Ki, C.S.; Lee, K.A.; Choi, J.R. A novel de novo mutation in the serine-threonine kinase STK11 gene in a Korean patient with Peutz-Jeghers syndrome (2008), BMC Med. genet., 9, 44.
[Kotliarova 2008] Kotliarova, S.; Pastorino, S.; Kovell, L.C.; Kotliarov, Y.; Song, H.; Zhang, W.; Bailey, R.; Maric, D.; Zenklusen, J.C.; Lee, J.; Fine, H.A. Glycogen synthase kinase-3 inhibition induces glioma cell death through c-MYC, nuclear factor-kappaB, and glucose regulation (2008), Cancer Res., 68, 6643-6651.
[Mills 2008] Mills, S.J.; Vandeput, F.; Trusselle, M.N.; Safrany, S.T.; Erneux, C.; Potter, B.V. Benzene polyphosphates as tools for cell signalling: inhibition of inositol 1,4,5-trisphosphate 5-phosphatase and interaction with the pH domain of protein kinase Balpha (2008), ChemBioChem, 9, 1757-1766.
[Cozzone 2008] Cozzone, D.; Froejdoe, S.; Disse, E.; Debard, C.; Laville, M.; Pirola, L.; Vidal, H. Isoform-specific defects of insulin stimulation of Akt/protein kinase B (PKB) in skeletal muscle cells from type 2 diabetic patients (2008), Diabetologia, 51, 512-521.
[Oh 2008] Oh, Y.; Herbst, R.S.; Burris, H.; Cleverly, A.; Musib, L.; Lahn, M.; Bepler, G. Enzastaurin, an oral serine/threonine kinase inhibitor, as second- or third-line therapy of non-small-cell lung cancer (2008), J. Clin. Oncol., 26, 1135-1141.
[Enomoto 2008] Enomoto, A.; Kido, N.; Ito, M.; Morita, A.; Matsumoto, Y.; Takamatsu, N.; Hosoi, Y.; Miyagawa, K. Negative regulation of MEKK1/2 signaling by serine-threonine kinase 38 (STK38) (2008), Oncogene, 27, 1930-1938.
[Ragan 2008] Ragan, T.J.; Ross, D.B.; Keshwani, M.M.; Harris, T.K. Expression, purification, and characterization of a structurally disordered and functional C-terminal autoinhibitory domain (AID) of the 70 kDa 40S ribosomal protein S6 kinase-1 (S6K1) (2008), Protein Expr. Purif., 57, 271-279.
[Keshwani 2008] Keshwani, M.M.; Ross, D.B.; Ragan, T.J.; Harris, T.K. Baculovirus-mediated expression, purification, and characterization of a fully activated catalytic kinase domain construct of the 70 kDa 40S ribosomal protein S6 kinase-1 alphaII isoform (S6K1alphaII) (2008), Protein Expr. Purif., 58, 32-41.
[Anand 2009] Anand, V.S.; Reichling, L.J.; Lipinski, K.; Stochaj, W.; Duan, W.; Kelleher, K.; Pungaliya, P.; Brown, E.L.; Reinhart, P.H.; Somberg, R.; Hirst, W.D.; Riddle, S.M.; Braithwaite, S.P. Investigation of leucine-rich repeat kinase 2: enzymological properties and novel assays (2009), FEBS J., 276, 466-478.
[Aliagas-Martin 2009] Aliagas-Martin, I.; Burdick, D.; Corson, L.; Dotson, J.; Drummond, J.; Fields, C.; Huang, O.W.; Hunsaker, T.; Kleinheinz, T.; Krueger, E.; Liang, J.; Moffat, J.; Phillips, G.; Pulk, R.; Rawson, T.E.; Ultsch, M.; Walker, L.; Wiesmann, C.; Zhang, B.; Zhu, B.Y.; Cochran, A.G. A class of 2,4-bisanilinopyrimidine Aurora A inhibitors with unusually high selectivity against Aurora B (2009), J. Med. Chem., 52, 3300-3307.
[Maloverjan 2010] Maloverjan, A.; Piirsoo, M.; Michelson, P.; Kogerman, P.; Osterlund, T. Identification of a novel serine/threonine kinase ULK3 as a positive regulator of Hedgehog pathway (2010), Exp. Cell Res., 316, 627-637.
[Cheong 2011] Cheong, J.; Virshup, D. Casein kinase 1: complexity in the family (2011), Int. J. Biochem. Cell Biol., 43, 465-469.
[Calamaras 2012] Calamaras, T.; Lee, C.; Lan, F.; Ido, Y.; Siwik, D.; Colucci, W. Post-translational modification of serine/threonine kinase LKB1 via adduction of the reactive lipid species 4-hydroxy-trans-2-nonenal (HNE) at lysine residue 97 directly inhibits kinase activity (2012), J. Biol. Chem., 287, 42400-42406.
[Asano 2011] Asano, J.; Nakano, A.; Oda, A.; Amou, H.; Hiasa, M.; Takeuchi, K.; Miki, H.; Nakamura, S.; Harada, T.; Fujii, S.; Kagawa, K.; Endo, I.; Yata, K.; Sakai, A.; Ozaki, S.; Matsumoto, T.; Abe, M. The serine/threonine kinase Pim-2 is a novel anti-apoptotic mediator in myeloma cells (2011), Leukemia, 25, 1182-1188.
[Hu 2015] Hu, L.; Chen, H.; Cai, J.; Zhang, Y.; Qi, C.; Gong, H.; Zhai, Y.; Fu, H.; Yang, G.; Gao, C. Serine threonine tyrosine kinase 1 is a potential prognostic marker in colorectal cancer (2015), BMC Cancer, 15, 246.
[Kim 2016] Kim, S.; Ezhilarasan, R.; Phillips, E.; Gallego-Perez, D.; Sparks, A.; Taylor, D.; Ladner, K.; Furuta, T.; Sabit, H.; Chhipa, R.; Cho, J.; Mohyeldin, A.; Beck, S.; Kurozumi, K.; Kuroiwa, T.; Iwata, R.; Asai, A.; Kim, J.; Sulman, E.; Cheng, S.; Lee, L.; Na Serine/threonine kinase MLK4 determines mesenchymal identity in glioma stem cells in an NF-kappaB-dependent manner (2016), Cancer Cell, 29, 201-213.
[Watson 2016] Watson, L.J.; Alexander, K.M.; Mohan, M.L.; Bowman, A.L.; Mangmool, S.; Xiao, K.; Naga Prasad, S.V.; Rockman, H.A. Phosphorylation of Src by phosphoinositide 3-kinase regulates beta-adrenergic receptor-mediated EGFR transactivation (2016), Cell. Signal., 28, 1580-1592.
[Sommer 2013] Sommer, L.; Schaad, M.; Dames, S. NMR- and circular dichroism-monitored lipid binding studies suggest a general role for the FATC domain as membrane anchor of phosphatidylinositol 3-kinase-related kinases (PIKK) (2013), J. Biol. Chem., 288, 20046-20063.
[Somoza 2015] Somoza, J.R.; Koditek, D.; Villasenor, A.G.; Novikov, N.; Wong, M.H.; Liclican, A.; Xing, W.; Lagpacan, L.; Wang, R.; Schultz, B.E.; Papalia, G.A.; Samuel, D.; Lad, L.; McGrath, M.E. Structural, biochemical, and biophysical characterization of idelalisib binding to phosphoinositide 3-kinase delta (2015), J. Biol. Chem., 290, 8439-8446.
[Enerbaeck 2015b] Enerbaeck, S. Casein kinase 2 - a kinase that inhibits brown fat formation (2015), Cell Metab., 22, 958-959 .
[Gocher 2017] Gocher, A.; Azabdaftari, G.; Euscher, L.; Dai, S.; Karacosta, L.; Franke, T.; Edelman, A. Akt activation by Ca2+/calmodulin-dependent protein kinase kinase 2 (CaMKK2) in ovarian cancer cells (2017), J. Biol. Chem., 292, 14188-14204 .